Relations of Homo sapiens trans-3-enoyl-CoA in HumanCyc, through Pathway Commons
These relations were computed from reaction records, so a cited paper may support only one of the underlying steps.

trans-3-enoyl-CoA is used to produce trans-2-enoyl-CoA.